Organism: Homo sapiens
Source: HGNC, mainclass

Members (5):
- BMX, BTK, ITK, TEC, TXK

Category: Tec family tyrosine kinases